# MED4
Organism: Homo sapiens
Protein name: Mediator of RNA polymerase II transcription subunit 4

Ligands in cell-cell communication lists:
CLCF1 (Cardiotrophin-like cytokine factor 1): listed by Qiao 2014
IL25 (Interleukin-25): listed by Qiao 2014